MNXR162650: Metabolism (Formation/Degradation) of SerCysArg

Reaction: L-serine + L-cysteine + L-arginine = Seryl-Cysteinyl-Arginine + 2 H2O
Mass and charge balanced.
Compounds:
- L-serine (MNXM737787; chebi:33384), C3H7NO3, charge 0, SMILES [NH3+][C@@H](CO)C(=O)[O-]
- L-cysteine (MNXM738068; chebi:35235), C3H7NO2S, charge 0, SMILES [NH3+][C@@H](CS)C(=O)[O-]
- L-arginine (MNXM739527; chebi:32682), C6H15N4O2, charge 1, SMILES NC(=[NH2+])NCCC[C@H]([NH3+])C(=O)[O-]
- Seryl-Cysteinyl-Arginine (MNXM744879; biggM:sercysarg), C12H25N6O5S, charge 1, SMILES NC(=[NH2+])NCCC[C@@H](NC(=O)[C@H](CS)NC(=O)[C@H](N)CO)C(=O)O
- H2O (WATER; mnx:WATER), H2O, charge 0, SMILES [H]O[H]

The same reaction in each source database:
- BiGG SERCYSARGr (Metabolism (Formation/Degradation) of SerCysArg): L-Arginine + L-Cysteine + L-Serine = 2 H2O H2O + Seryl-Cysteinyl-Arginine
- VMH SERCYSARGr: 2 Water + Seryl-Cysteinyl-Arginine => L-cysteine + L-serine + L-arginine
